Organism: Bos taurus
Type: enzyme
General function: Involved in vasoactive intestinal polypeptide receptor
Specific function: This is a receptor for PACAP-27 and PACAP-38. The activity of this receptor is mediated by G proteins which activate adenylyl cyclase. May regulate the release of adrenocorticotropin, luteinizing hormone, growth hormone, prolactin, epinephrine, and catecholamine. May play a role in spermatogenesis and sperm motility. Causes smooth muscle relaxation and secretion in the gastrointestinal tract (By similarity).

Associated metabolites:
Adenosine monophosphate; Epinephrine

Protein: Pituitary adenylate cyclase-activating polypeptide type I receptor (gene ADCYAP1R1, UniProt Q29627, BMDBP01816)